# APOC3, apolipoprotein C-III (Macaca mulatta)

Lipid-related gene in the LIPID MAPS Proteome Database (LMP013813). Gene ID 696726. UniProt F7FQN1.

Map Location: chromosome:14
KEGG pathways: PPAR signaling pathway
GO function: lipase inhibitor activity (IEA); phospholipid binding (IEA)
GO process: G-protein coupled receptor signaling pathway (IEA); cholesterol efflux (IEA); cholesterol homeostasis (IEA); cholesterol metabolic process (IEA); chylomicron remnant clearance (IEA); high-density lipoprotein particle remodeling (IEA); lipoprotein metabolic process (IEA); negative regulation of cholesterol import (IEA); negative regulation of fatty acid biosynthetic process (IEA); negative regulation of high-density lipoprotein particle clearance (IEA); negative regulation of lipoprotein lipase activity (IEA); negative regulation of low-density lipoprotein particle clearance (IEA); negative regulation of receptor-mediated endocytosis (IEA); negative regulation of triglyceride catabolic process (IEA); negative regulation of very-low-density lipoprotein particle clearance (IEA); phospholipid efflux (IEA); regulation of Cdc42 protein signal transduction (IEA); triglyceride catabolic process (IEA); triglyceride homeostasis (IEA); triglyceride mobilization (IEA)
GO component: chylomicron (IEA); extracellular vesicular exosome (IEA); intermediate-density lipoprotein particle (IEA); spherical high-density lipoprotein particle (IEA); very-low-density lipoprotein particle (IEA)
Domains: Apolipoprotein CIII